Caption: Representation of the l-lysine biosynthesis pathway in UniPathway. The l-lysine biosynthesis pathway is specialized in two chemically defined pathway variants (the DAP and AAA pathways) by an ‘IsA’ relationship. The DAP pathway is composed of seven linear subpathways (ULS) and the AAA pathway is composed of three linear subpathways (which are ‘PartOf' their respective pathway variants). Colored boxes, using the same color code as in the Supplementary figures for comparisons, indicate the subpathways. The right part of the figure presents an exploded view of the first linear subpathway (ULS) of the AAA pathway, which is composed of four Enzymatic reactions (UERs).
Paper: UniPathway: a resource for the exploration and annotation of metabolic pathways. Anne Morgat, et al. Nucleic Acids Res. 2012 Jan;40(Database issue):D761-D769. PMC3245108, F1
Pathway figure: Representation of the l-lysine biosynthesis pathway in UniPathway
